pappalysin-1
KEGG ortholog K07762
Symbol: PAPPA
EC: 3.4.24.79

Functional classification
  KEGG Orthology (KO) > Brite Hierarchies > Protein families: metabolism > Peptidases and inhibitors
  Enzymes > 3. Hydrolases > 3.4  Acting on peptide bonds (peptidases) > 3.4.24  Metalloendopeptidases > 3.4.24.79  pappalysin-1
  Peptidases and inhibitors > Metallo peptidases > Family M43: cytophagalysin family

Genes in model organisms
  Homo sapiens (human): PAPPA
  Mus musculus (house mouse): Pappa
  Rattus norvegicus (rat): Pappa
  Danio rerio (zebrafish): pappaa, pappab

References
  Laursen LS et al. Pregnancy-associated plasma protein-A (PAPP-A) cleaves insulin-like growth factor binding protein (IGFBP)-5 independent of IGF: implications for the mechanism of IGFBP-4 proteolysis by PAPP-A. FEBS Lett 504:36-40 (2001) doi:10.1016/S0014-5793(01)02760-0
